Relations of Homo sapiens ANKRD44 in Comparative Toxicogenomics Database, through Pathway Commons
This database curates links between chemicals and genes. Its gene-to-gene pairs are inferred by rule, often only because both genes are linked to the same chemical, so the cited papers may not show a direct effect.

ANKRD44 has its expression controlled by NOG [PMID 27188386]; PPARA [PMID 19710929].
ANKRD44 is affected by (-)-epigallocatechin 3-gallate [PMID 22079256]; 2-palmitoylglycerol [PMID 37199045]; Resveratrol [PMID 23557933]; S-(1,2-dichlorovinyl)-L-cysteine [PMID 35811015]; aflatoxin B1 [PMID 27153756]; all-trans-retinoic acid [PMID 21934132, 33167477]; aristolochic acid A [PMID 33212167]; arsenite(3-) [PMID 23974009]; benzo[a]pyrene [PMID 19770486, 20064835, 20713471, 21715664, 27901495]; bisphenol A [PMID 31601247]; cadmium atom [PMID 35301059]; cisplatin [PMID 27392435]; dorsomorphin [PMID 27188386]; entinostat [PMID 26272509, 27188386]; formaldehyde [PMID 27905399]; hydralazine [PMID 17183730]; hydrogen peroxide [PMID 18951874]; lipopolysaccharide [PMID 35811015]; methotrexate [PMID 24449571]; methyl methanesulfonate [PMID 23649840]; methylmercury chloride [PMID 28001369]; nickel atom [PMID 24768652, 25583101]; paracetamol [PMID 29067470]; pirinixic acid [PMID 19710929]; potassium chromate [PMID 22079256].
ANKRD44 is affected by rotenone [PMID 29955902]; sodium arsenite [PMID 34032870]; sunitinib [PMID 31533062]; testosterone [PMID 33359661]; theophylline [PMID 18951874]; thimerosal [PMID 24675092, 27188386]; valproic acid [PMID 17183730, 23179753, 24383497, 24935251, 26272509, 27188386 and 1 more].